Reaction: H+ + NADPH + Progesterone <-> NADP+ + 5beta-Pregnane-3,20-dione (SABIO-RK)
MetaNetX Reaction: MNXR147569
Rhea Reaction: 46660
MetaCyc Reaction: RXN-9726

Homo sapiens: 3alpha-hydroxysteroid dehydrogenase (A-specific) (EC 1.1.1.213), AKR1C2 (P52895). Source: Structural and functional comparison of two human liver dihydrodiol dehydrogenases associated with 3 alpha-hydroxysteroid dehydrogenase activity (PMID 1554355).
  5beta-Pregnane-3,20-dione + NADP+ => NADPH + H+ + Progesterone; tissue liver; rate law Michaelis-Menten; pH 7.4, 25 °C; concentration(NADP+) 0.00025 M, kcat 0.003667 s^-1, Km(5beta-Pregnane-3,20-dione) 1e-06 M
Homo sapiens: 3alpha-hydroxysteroid dehydrogenase (B-specific) (EC 1.1.1.50), AKR1C4 (P17516). Source: Structural and functional comparison of two human liver dihydrodiol dehydrogenases associated with 3 alpha-hydroxysteroid dehydrogenase activity (PMID 1554355).
  5beta-Pregnane-3,20-dione + NADP+ => Progesterone + NADPH + H+; tissue liver; rate law Michaelis-Menten; pH 7.4, 25 °C; kcat 0.03833 s^-1, concentration(NADP+) 0.00025 M, Km(5beta-Pregnane-3,20-dione) 2e-07 M
Rattus norvegicus: Delta4-3-oxosteroid 5beta-reductase (EC 1.3.1.3).
  Progesterone + H+ + NADPH => 5beta-Pregnane-3,20-dione + NADP+; rate law Michaelis-Menten; pH 7.4, 25 °C; concentration(Progesterone) 6e-06 to 2.5e-05 M, Km(Progesterone) 2.19e-06 M, concentration(NADPH) 0.0001 M, kcat 0.03017 s^-1